Chloric acid
KEGG compound C01485
Also called: Chlorate

## Properties
* Formula: HClO3
* Exact mass: 83.9614
* Mol weight: 84.46

## Reactions
* Chloric acid + Reduced acceptor <=> Chlorous acid + Acceptor + H2O (R03575, EC 1.97.1.1)

## Cross-references
* CAS: 7790-93-4
* PubChem: 4655
* ChEBI: 17322
* J-GLOBAL: J74.689D
